Candidate Homo sapiens genes, from OCR of the figure and alias matching: RAD50, MRE11, RAD51

Caption: Schematic representation of DSB repair pathways that operates in a mammalian cell. There are mainly three pathways to take care of the repair of DSBs in mammalian cells; homologous recombination (HR), classical nonhomologous end‐joining (c‐NHEJ), and alternative NHEJ (A‐NHEJ). As shown in the figure, each pathway has its own repertoire of proteins, which aids in repairing the broken DNA. HR repairs DNA breaks based on the homology and occurs at the replicative phase of the cell cycle and is error‐free. c‐NHEJ occurs throughout the cell cycle and is error‐prone. Ligation of broken ends is mediated by Ligase IV/XRCC4/XLF complex. Alternative NHEJ is also error‐prone, leading to extensive deletions, and repair occurs based on the microhomology regions
Paper: SCR7, a potent cancer therapeutic agent and a biochemical inhibitor of nonhomologous DNA end‐joining. Meghana Manjunath, et al. Cancer Rep (Hoboken). 2021 Jun;4(3):e1341. PMC8222562, F1
Pathway figure: SCR7, a potent cancer therapeutic agent and a biochemical inhibitor of nonhomologous DNA end‐joining
